UCHL1: innate immunity interactions
Curated in InnateDB. Organism: Homo sapiens.

- APP interacts with UCHL1 (physical association). coimmunoprecipitation, brain, PMID 16049941
- NMRAL1 interacts with UCHL1 (physical association). anti tag coimmunoprecipitation, epithelial cell, embryonic kidney cell line, PMID 24763515; affinity chromatography technology, PMID 24763515